MNXR137205: RXN3O-218.c

Reaction: episterol + H(+) + O2 + NADPH = 5-dehydroepisterol + NADP(+) + 2 H2O
Mass and charge balanced.

The same reaction in each source database:
- Rhea 33463: episterol + NADPH + O2 + H(+) = 5-dehydroepisterol + NADP(+) + 2 H2O
- ModelSEED rxn12918 (RXN3O-218.c; C-5 sterol desaturase): NADPH + O2 + H+ + Episterol = 2 H2O + NADP + 5,7,24(28)-Ergostatrienol
- ModelSEED rxn33831 (RXN3O-218; C-5 sterol desaturase; rxn1470_v): NADPH + O2 + H+ + Episterol = 2 H2O + NADP + 5,7,24(28)-Ergostatrienol
